roxR regulon
Pseudomonas aeruginosa PAO1, Abasy Atlas

Regulator gene: PA4493, DNA-binding response regulator RoxR

Activated targets (19):
- ccoO1 (PA1553), cbb3-type cytochrome C oxidase subunit II: strong evidence
- ccoN2 (PA1557), cbb3-type cytochrome C oxidase subunit I: strong evidence
- ccoN1 (PA1554), cbb3-type cytochrome C oxidase subunit I: strong evidence
- coIII (PA0108), cytochrome C oxidase subunit III: strong evidence
- coxA (PA0106), cytochrome C oxidase subunit I: strong evidence
- cioA (PA3930), cyanide insensitive terminal oxidase: strong evidence
- cioB (PA3929), cyanide insensitive terminal oxidase: strong evidence
- cyoD (PA1320), cytochrome o ubiquinol oxidase subunit IV: strong evidence
- ccoQ2 (PA1555.1), cytochrome C oxidase cbb3-type subunit CcoQ: strong evidence
- ccoQ1 (PA1552.1), cytochrome C oxidase cbb3-type subunit CcoQ: strong evidence
- ccoO2 (PA1556), cbb3-type cytochrome C oxidase subunit II: strong evidence
- coxB (PA0105), cytochrome C oxidase subunit II: strong evidence
- PA0107, cytochrome C oxidase assembly protein: strong evidence
- cyoC (PA1319), cytochrome o ubiquinol oxidase subunit III: strong evidence
- cyoB (PA1318), cytochrome o ubiquinol oxidase subunit I: strong evidence
- cyoA (PA1317), cytochrome o ubiquinol oxidase subunit II: strong evidence
- ccoP1 (PA1552), cytochrome C oxidase cbb3-type subunit CcoP: strong evidence
- ccoP2 (PA1555), cytochrome C oxidase cbb3-type subunit CcoP: strong evidence
- cyoE2 (PA1321), protoheme IX farnesyltransferase: strong evidence
